Organism: Bacillus subtilis 168
Source: SubtiWiki

Genes in order:
1. citM (BSU_07610): Mg2+-citrate transporter
2. yflN (BSU_07620): unknown

Repressed by: ccpA
Activated by: citT
Sigma factor: sigA

Operon: citM to yflN operon
